Text mining of the figure suggests these Homo sapiens genes: PRKCH, RASSF5, ZNF143

Caption: Model of the secretory signaling pathway mediating transcriptional repression of ribosome and tRNA synthesis. Turgor pressure generated by ongoing protein synthesis and a reduction or blockage in the delivery of secretory vesicles to the plasma membrane is proposed to activate the pathway. The guanine nucleotide exchange factor Rom2 and the Rho1 GTPase are possible upstream components of the secretory signaling pathway (between Wsc and Pkc1) based on studies of actin depolarization (). The number of steps downstream of Pkc1 is unknown. Arrows indicate activation; bars indicate repression.
Paper: Repression of Ribosome and tRNA Synthesis in Secretion-Defective Cells Is Signaled by a Novel Branch of the Cell Integrity Pathway. Yun Li, et al. Mol Cell Biol. 2000 Jun;20(11):3843-3851. PMC85713, F7
Pathway figure: Model of the secretory signaling pathway mediating transcriptional repression of ribosome and tRNA synthesis
